Organism: Pseudomonas aeruginosa PAO1
Location: Cytoplasmic Membrane
Specific function: catalytic activity

Gene Ontology:
Component: membrane
Function: catalytic activity

Protein: hypothetical protein (PA5194)